Sulf2: innate immunity interactions
Curated in InnateDB. Organism: Mus musculus.

- Zfp322a interacts with Sulf2 (physical association; Sulf2 dna). chromatin immunoprecipitation array, embryonic stem cell line, PMID 24550733